Curated chemical-gene interactions, Comparative Toxicogenomics Database
Organism: Sus scrofa

The compound results in decreased activity of protein:
- PNLIP (PMID 30032067)

Interactions in context:
- the compound inhibits the reaction [PNLIP protein results in increased hydrolysis of 4-methylumbelliferyl oleate] (PMID 30032067)

Compound: Mulberrin (MeSH C000629744)
